Possible Homo sapiens genes, matched automatically to the figure's text: ACTB, RAC1, ACTC1, ACTA2, ACTG1, ARHGAP12, ACTA1, ACTG2

Caption: A newly identified miRNA-target regulatory pathway in the inner ear. A suggested pathway for miR-6715-3p and Arhgap12, whereby miR-6715-3p down-regulates expression of Arhgap12, which in turn blocks the hydrolysis of Rac1 (Ras-Related C3 Botulinum Toxin Substrate 1) GTPase. This may result in increased cell adhesion, actin reorganization and inner ear morphogenesis.
Paper: Next-generation sequencing of small RNAs from inner ear sensory epithelium identifies microRNAs and defines regulatory pathways. Anya Rudnicki, et al. BMC Genomics. 2014;15(1):484. PMC4073505, Figure 8
Pathway figure: A newly identified miRNA-target regulatory pathway in the inner ear
